# Smoothened homolog (SMO) (Smoothened homolog, SMO, UniProt Q99835)

Organism: Homo sapiens

## Function
G protein-coupled receptor that probably associates with the patched protein (PTCH) to transduce the hedgehog's proteins signal. Binding of sonic hedgehog (SHH) to its receptor patched is thought to prevent normal inhibition by patched of smoothened (SMO). Required for the accumulation of KIF7, GLI2 and GLI3 in the cilia (PubMed:19592253). Interacts with DLG5 at the ciliary base to induce the accumulation of KIF7 and GLI2 at the ciliary tip for GLI2 activation (By similarity).

## Reactions it takes part in
? => Smoothened homolog (SMO)
Smoothened homolog (SMO) + Glycogen synthase kinase-3 beta (GSK3B) + PKA complex => Zinc finger protein GLI1 + Zinc finger protein GLI2 + Transcriptional activator GLI3